A KEGG ortholog group

## Pathways
* Regulation of actin cytoskeleton (map04810)

## Functional classification
* KEGG Orthology (KO) > Brite Hierarchies > Protein families: signaling and cellular processes > Cytoskeleton proteins
* KEGG Orthology (KO) > Brite Hierarchies > Protein families: signaling and cellular processes > Exosome
* Cytoskeleton proteins > Eukaryotic cytoskeleton proteins > Actin filaments / Microfilaments > Actin-binding proteins > Others
* Exosome > Exosomal proteins > Exosomal proteins of other body fluids (saliva and urine)
* Exosome > Exosomal proteins > Exosomal proteins of colorectal cancer cells

This ortholog is Ras GTPase-activating-like protein IQGAP2/3.
KEGG ortholog K05767
Symbol: IQGAP2_3

## Genes in model organisms
* Homo sapiens (human): IQGAP2, IQGAP3
* Mus musculus (house mouse): Iqgap3, Iqgap2
* Caenorhabditis elegans (nematode): pes-7
* Saccharomyces cerevisiae (budding yeast): IQG1
* Rattus norvegicus (rat): Iqgap2, Iqgap3
* Danio rerio (zebrafish): iqgap3, iqgap2
* Schizosaccharomyces pombe (fission yeast): gap1, rng2

## References
* Brill S et al. The Ras GTPase-activating-protein-related human protein IQGAP2 harbors a potential actin binding domain and interacts with calmodulin and Rho family GTPases. Mol Cell Biol 16:4869-78 (1996) PMID:8756646
* Wang S et al. IQGAP3, a novel effector of Rac1 and Cdc42, regulates neurite outgrowth. J Cell Sci 120:567-77 (2007) doi:10.1242/jcs.03356
* Epp JA and Chant J. An IQGAP-related protein controls actin-ring formation and cytokinesis in yeast. Curr Biol 7:921-9 (1997) PMID:9382845
